Reaction: H+ + NADPH + 2-Oxobutyrate <-> NADP+ + D-2-Hydroxybutyrate (SABIO-RK)

Enterococcus faecium: With NAD(+) or NADP(+) as acceptor (EC 1.1.1), vanH (Q05709). Source: Molecular basis for vancomycin resistance in Enterococcus faecium BM4147: biosynthesis of a depsipeptide peptidoglycan precursor by vancomycin resistance proteins VanH and VanA (PMID 1931965).
  - H+ + 2-Oxobutyrate + NADPH => D-2-Hydroxybutyrate + NADP+; rate law Michaelis-Menten; recombinant; pH 5.6; kcat/Km(2-Oxobutyrate) 1.4e+04 M^-1 s^-1, kcat 35 s^-1, concentration(2-Oxobutyrate) 0.00052 to 0.013 M, Km(2-Oxobutyrate) 0.0026 M
Escherichia coli: ketol-acid reductoisomerase (EC 1.1.1.86), ilvC (P05793). Source: Probing the mechanism of the bifunctional enzyme ketol-acid reductoisomerase by site-directed mutagenesis of the active site (PMID 15654896).
  - H+ + NADPH + 2-Oxobutyrate => D-2-Hydroxybutyrate + NADP+; cofactor Mg2+; rate law Michaelis-Menten; recombinant; pH 8, 37 °C; kcat 0.167 ± 0.008 s^-1, Vmax 2.8e-06 ± 1.333e-07 katal g^-1, Km(2-Oxobutyrate) 0.00456 ± 0.00045 M, kcat/Km(2-Oxobutyrate) 36 ± 2 M^-1 s^-1, concentration(Mg2+) 0.01 M, concentration(NADPH) 0.00022 M
Halobacterium mediterranei: (R)-2-hydroxyacid dehydrogenase (EC 1.1.1.272), ddh (Q2VEQ7). Source: A new D-2-hydroxyacid dehydrogenase with dual coenzyme-specificity from Haloferax mediterranei, sequence analysis and heterologous overexpression (PMID 17049749).
  - H+ + NADPH + 2-Oxobutyrate => NADP+ + D-2-Hydroxybutyrate; rate law Michaelis-Menten; recombinant; pH 8.5, 40 °C; concentration(NADPH) 0.00015 M, Km(2-Oxobutyrate) 0.01345 ± 0.00088 M, Vmax 3.483e-05 ± 1e-06 katal g^-1, concentration(2-Oxobutyrate) 0.001 to 0.03 M, Vmax/Km(2-Oxobutyrate) 2.483 ± 0.1 s^-1 g^-1
  - H+ + 2-Oxobutyrate + NADPH => D-2-Hydroxybutyrate + NADP+; rate law Michaelis-Menten; recombinant; pH 8.5, 40 °C; Km(NADPH) 5.4e-05 ± 5e-06 M, Vmax/Km(NADPH) 600 ± 33.33 s^-1 g^-1, Vmax 3.2e-05 ± 1e-06 katal g^-1, concentration(NADPH) 2e-05 to 0.0003 M, concentration(2-Oxobutyrate) 0.025 M
Lactobacillus leichmannii: D-lactate dehydrogenase (EC 1.1.1.28). Source: Molecular basis for vancomycin resistance in Enterococcus faecium BM4147: biosynthesis of a depsipeptide peptidoglycan precursor by vancomycin resistance proteins VanH and VanA (PMID 1931965).
  - H+ + 2-Oxobutyrate + NADPH => D-2-Hydroxybutyrate + NADP+; rate law Michaelis-Menten; pH 5.6; concentration(2-Oxobutyrate) 0.0068 to 0.08 M, kcat 252 s^-1, kcat/Km(2-Oxobutyrate) 4600 M^-1 s^-1, Km(2-Oxobutyrate) 0.034 M
Leuconostoc mesenteroides: D-lactate dehydrogenase (EC 1.1.1.28). Source: Molecular basis for vancomycin resistance in Enterococcus faecium BM4147: biosynthesis of a depsipeptide peptidoglycan precursor by vancomycin resistance proteins VanH and VanA (PMID 1931965).
  - H+ + NADPH + 2-Oxobutyrate => D-2-Hydroxybutyrate + NADP+; rate law Michaelis-Menten; pH 5.6; concentration(2-Oxobutyrate) 0.0025 to 0.0625 M, kcat 1900 s^-1, kcat/Km(2-Oxobutyrate) 9.2e+04 M^-1 s^-1, Km(2-Oxobutyrate) 0.0125 M